2-aminoethylphosphonate degradation III (MetaCyc pathway; reactions matched in BKMS-react)

- 2-amino-1-hydroxyethylphosphonate dioxygenase (glycine-forming) (EC 1.13.11.78); (hydroxymethyl)phosphonate dioxygenase (EC 1.13.11.89): (1R)-[2-amino-1-hydroxyethyl]phosphonic acid + O2 = aminoacetate + phosphate
   note: natural substrates
   ids: MetaCyc RXN-15310; BRENDA BS449076
- 2-aminoethylphosphonate dioxygenase (EC 1.14.11.46): (2-aminoethyl)phosphonate + dioxygen + 2-oxoglutarate = (1R)-(2-amino-1-hydroxyethyl)phosphonate + succinate + CO2
   note: natural substrates
   ids: MetaCyc RXN-15311
Gene names in square brackets are Swiss-Prot proteins with that EC number.